Text mining of the figure suggests these Homo sapiens genes: MAEA, UBR2, USP13, SNRPA, TIAL1, OGDH, MLLT3, TIA1, CHL1, RAD18, RCC2, HLTF, APTX, SOS1, BLM, SRCAP, ATXN3, DUS3L, SUB1, SMPD2, ERCC1, XPA, FANCM, GALK2, CHEK2, XPC, PIAS1, RPL15, ATR, CCNB2, CHEK1, DDB2, RAD23B, RAD23A, ERCC4, ERCC5, ERCC3, ERCC2

Caption: A, B. Gene networks for cluster 5 (A) and cluster 7 (B). For each cluster, networks of both yeast (left) and human (right) orthologous genes are shown. Gene Ontology (GO) functional annotations determined in yeast are indicated (on both yeast and human orthologs): DDR, yellow node fill; transport/secretion, pink node fill; proteosome/ubiquitination/degradation, light-blue node fill; chromosome/chromatin association, blue node outline. Bold font, cisplatin- and UV_rad sensitizing candidates; red font: cisplatin-sensitizing. Edges: physical interaction (red) or signaling interaction (green). Functionally connected, but not orthologous to yeast counterparts in the corresponding clusters, human genes are shown as hexagons. C. Schematic representation of defined components of the Nucleotide Excision Repair NER) pathway enriched in cluster 7 (black font) and associated signaling partners (brown).
Paper: Identification of evolutionarily conserved DNA damage response genes that alter sensitivity to cisplatin. Anna V. Gaponova, et al. Oncotarget. 2017 Mar 21;8(12):19156-19171. PMC5386675, F3
Pathway figure: Identification of evolutionarily conserved DNA damage response genes that alter sensitivity to cisplatin
